Relations of Homo sapiens SLC7A9 in Recon X, through Pathway Commons
These relations were computed from reaction records, so a cited paper may support only one of the underlying steps.

SLC7A9 catalyses a step that follows the step catalysed by AACS [PMID 12623130, 12739169]; ABCA1 [PMID 200, 10574970, 10958334, 11546643, 14770309, 14770310 and 2 more]; ABCB11 [PMID 9738950, 9806540, 9813153, 11076394, 11076396, 14579113]; ABCD1 [PMID 12739169, 14598172]; ACHE [PMID 1517212, 11283752, 12739169]; ACOT12 [PMID 6109001, 12739169, 16951743, 16951744]; ACOT6 [PMID 10817395, 10944470, 11013297, 11076394, 11076396, 11454857 and 3 more]; ACP2 [PMID 3741411, 6884990, 10884298, 11076394, 11076396, 12239217 and 3 more]; ACP3 [PMID 3741411, 6884990, 10884298, 11076394, 11076396, 12239217 and 3 more]; ACP5 [PMID 3741411, 6884990, 10884298, 11076394, 11076396, 12239217 and 3 more]; ACP6 [PMID 3741411, 6884990, 10884298, 11076394, 11076396, 12239217 and 3 more]; ACSS1 [PMID 4140137, 4190298, 12739169]; ACSS2 [PMID 4140137, 4190298, 12739169]; ACSS3 [PMID 4140137, 4190298, 12739169]; ACY1 [PMID 2006156, 9518469, 12739169]; ACY3 [PMID 8252036, 10837925, 12739169]; ADH1A [PMID 4436331, 8460164, 11076394, 11076396, 14579113]; ADH1B [PMID 4436331, 8460164, 11076394, 11076396, 14579113]; ADH1C [PMID 4436331, 8460164, 11076394, 11076396, 14579113]; ADH4 [PMID 4436331, 8460164, 11076394, 11076396, 14579113]; ADH5 [PMID 4436331, 8460164, 11076394, 11076396, 14579113]; ADH6 [PMID 4436331, 8460164, 11076394, 11076396, 14579113]; ADH7 [PMID 4436331, 8460164, 11076394, 11076396, 14579113]; ALDH1A1 [PMID 2296157, 6487654, 12616643, 12739169, 15987839]; ALDH1A2 [PMID 2296157, 6487654, 12616643, 12739169, 15987839].
SLC7A9 catalyses a step that follows the step catalysed by ALDH1A3 [PMID 2296157, 6487654, 12616643, 12739169, 15987839]; ALDH3A1 [PMID 2296157, 6487654, 12616643, 12739169, 15987839]; ALDH3A2 [PMID 2296157, 6487654, 12616643, 12739169, 15987839]; ALDH3B1 [PMID 2296157, 6487654, 12616643, 12739169, 15987839]; ALDH3B2 [PMID 2296157, 6487654, 12616643, 12739169, 15987839]; ALDH7A1 [PMID 2296157, 6487654, 12616643, 12739169, 15987839]; ALDH9A1 [PMID 2296157, 6487654, 12616643, 12739169, 15987839]; ALPG [PMID 3741411, 6884990, 10884298, 11076394, 11076396, 12239217 and 3 more]; ALPI [PMID 3741411, 6884990, 10884298, 11076394, 11076396, 12239217 and 3 more]; ALPL [PMID 3741411, 6884990, 10884298, 11076394, 11076396, 12239217 and 3 more]; ALPP [PMID 3741411, 6884990, 10884298, 11076394, 11076396, 12239217 and 3 more]; AMDHD2 [PMID 12739169]; APRT [PMID 6014, 20958, 4383524, 4391087, 7107625, 7107626 and 4 more]; ATP1A1 [PMID 8833915, 9159180, 10456317, 12811560]; ATP1A2 [PMID 8833915, 9159180, 10456317, 12811560]; ATP1A3 [PMID 8833915, 9159180, 10456317, 12811560]; ATP1A4 [PMID 8833915, 9159180, 10456317, 12811560]; ATP1B1 [PMID 8833915, 9159180, 10456317, 12811560]; ATP1B2 [PMID 8833915, 9159180, 10456317, 12811560]; ATP1B3 [PMID 8833915, 9159180, 10456317, 12811560]; ATP1B4 [PMID 8833915, 9159180, 10456317, 12811560]; BAAT [PMID 10817395, 10944470, 11013297, 11076394, 11076396, 11454857 and 4 more]; BCAT1 [PMID 6933702, 9165094, 10958334, 11546643, 12739169, 18195088 and 1 more]; CA1 [PMID 7574487, 11076394, 11076396, 11101628, 11172051, 11676494 and 2 more]; CA12 [PMID 7574487, 11076394, 11076396, 11101628, 11172051, 11676494 and 2 more].
SLC7A9 catalyses a step that follows the step catalysed by CA13 [PMID 7574487, 11076394, 11076396, 11101628, 11172051, 11676494 and 2 more]; CA2 [PMID 7574487, 11076394, 11076396, 11101628, 11172051, 11676494 and 2 more]; CA3 [PMID 7574487, 11076394, 11076396, 11101628, 11172051, 11676494 and 2 more]; CA4 [PMID 7574487, 11076394, 11076396, 11101628, 11172051, 11676494 and 2 more]; CA7 [PMID 7574487, 11076394, 11076396, 11101628, 11172051, 11676494 and 2 more]; CA9 [PMID 7574487, 11076394, 11076396, 11101628, 11172051, 11676494 and 2 more]; CAD [PMID 6469715, 10347152, 10958334, 11546643, 18195088, 19184091]; CANT1 [PMID 12234496, 12600208, 12811560]; CLTRN [PMID 12811560, 15632147, 18195088, 18400692, 19184091, 19657969]; CLYBL [PMID 11741334, 12739169]; CNDP1 [PMID 4919261, 6993048, 10958334, 11546643, 12473676, 18195088 and 2 more]; CNDP2 [PMID 964683, 4074331, 4919261, 6993048, 10958334, 11546643 and 4 more]; CYB5D1 [PMID 12739169, 18831974]; CYP4F8 [PMID 10405341, 12739169]; DPEP1 [PMID 964683, 4074331, 10958334, 11546643, 18195088, 19184091]; ENPP1 [PMID 3741411, 6884990, 10884298, 11076394, 11076396, 12239217 and 3 more]; ENTPD1 [PMID 31912, 237878, 4380255, 8981046, 9621574, 10781871 and 4 more]; ENTPD2 [PMID 31912, 237878, 4380255, 8981046, 9621574, 10781871 and 4 more]; ENTPD3 [PMID 31912, 237878, 4380255, 8981046, 9621574, 10781871 and 4 more]; ENTPD8 [PMID 31912, 237878, 4380255, 8981046, 9621574, 10781871 and 4 more]; ESD [PMID 4436331, 8460164, 11076394, 11076396, 12739169, 14579113]; FAH [PMID 12739169]; FASN [PMID 4424886, 4441366, 5099217, 8329439, 10585886, 12739169 and 3 more]; GGCT [PMID 2570694, 10958334, 11546643, 18195088, 19184091]; GOT1 [PMID 2225456, 3346220, 6930651, 7113743, 12739169, 15189131].
SLC7A9 catalyses a step that follows the step catalysed by GPT [PMID 9866202, 10958334, 11546643, 11863375, 12739169, 16489927 and 2 more]; GPT2 [PMID 9866202, 10958334, 11546643, 11863375, 12739169, 16489927 and 2 more]; GPX2 [PMID 11076394, 11076396, 14579113, 15802613, 17015272, 17015273]; GPX3 [PMID 3619451, 11076394, 11076396, 14579113]; GPX4 [PMID 11076394, 11076396, 14579113, 15802613, 17015272, 17015273]; GPX6 [PMID 3619451, 11076394, 11076396, 14579113]; GSR [PMID 10708558, 11076394, 11076396, 14579113]; GSS [PMID 11076394, 11076396, 14579113]; GSTM1 [PMID 1503811, 9677409, 9806904, 12739169]; HACD1 [PMID 8602861, 8661012, 10395894, 10721716, 10958334, 11546643 and 3 more]; HACD2 [PMID 8602861, 8661012, 10395894, 10721716, 10958334, 11546643 and 3 more]; HADH [PMID 10727395, 12739169]; HAGH [PMID 8550579, 11076394, 11076396, 14579113, 15117945]; HPRT1 [PMID 6014, 20958, 4383524, 4391087, 7107625, 7107626 and 4 more]; HSD17B10 [PMID 10727395, 12739169]; HSD17B4 [PMID 10727395, 12739169]; IDH1 [PMID 319948, 894284, 3003502, 4436326, 5114531, 10521434 and 1 more]; IDH2 [PMID 319948, 894284, 3003502, 4436326, 5114531, 12739169]; KYAT1 [PMID 8908429, 10559215, 10756023, 12739169]; KYNU [PMID 9180257, 10958334, 11546643, 18195088, 19184091]; LAP3 [PMID 1908238, 1931152, 10958334, 11546643, 18195088, 19184091]; LDHA [PMID 10108, 21765, 2440048, 11377399, 12739169, 15240094]; LDHAL6A [PMID 10108, 21765, 2440048, 11377399, 12739169, 15240094]; LDHAL6B [PMID 10108, 21765, 2440048, 11377399, 12739169, 15240094]; LDHB [PMID 10108, 21765, 2440048, 11377399, 12739169, 15240094].
SLC7A9 catalyses a step that follows the step catalysed by LDHD [PMID 11955284, 12127981, 12739169]; LEFTY1 [PMID 438652, 6173037, 10749848, 10884298, 11076394, 11076396 and 2 more]; LPO [PMID 10753880, 12811560]; ME1 [PMID 1993674, 12739169]; MECR [PMID 9639574, 11076394, 11076396, 14579113, 15845418, 16600197]; MPST [PMID 4828222, 12739169]; MTHFD1 [PMID 12739169]; NME1 [PMID 1296212, 1968061, 3003500, 3511062, 4762917, 4797019 and 13 more]; NME1-NME2 [PMID 1296212, 1968061, 3003500, 3511062, 4762917, 4797019 and 13 more]; NME2 [PMID 1296212, 1968061, 3003500, 3511062, 4762917, 4797019 and 13 more]; NME3 [PMID 1296212, 1968061, 3003500, 3511062, 4762917, 4797019 and 13 more]; NME4 [PMID 1296212, 1968061, 3003500, 3511062, 4762917, 4797019 and 13 more]; NME5 [PMID 1296212, 1968061, 3003500, 3511062, 4762917, 4797019 and 13 more]; NME6 [PMID 1296212, 1968061, 3003500, 3511062, 4762917, 4797019 and 13 more]; NME7 [PMID 1296212, 1968061, 3003500, 3511062, 4762917, 4797019 and 13 more]; NUDT12 [PMID 3741411, 6884990, 10884298, 11076394, 11076396, 12239217 and 3 more]; PAFAH1B1 [PMID 7669037, 8028668, 8955149, 12739169]; PAFAH1B2 [PMID 7669037, 8028668, 8955149, 12739169]; PAFAH1B3 [PMID 7669037, 8028668, 8955149, 12739169]; PAFAH2 [PMID 7669037, 8028668, 8955149, 12739169]; PECR [PMID 9639574, 11076394, 11076396, 14579113, 15845418, 16600197]; PIGL [PMID 10085243, 12739169, 14742432]; PKLR [PMID 1296212, 1968061, 3003500, 3511062, 4762917, 4797019 and 13 more]; PKM [PMID 1296212, 1968061, 3003500, 3511062, 4762917, 4797019 and 13 more]; PLA2G7 [PMID 8675689, 12739169].
SLC7A9 catalyses a step that follows the step catalysed by PLD2 [PMID 11182251]; PLPBP [PMID 10958334, 11546643, 18195088, 19184091]; PRDX6 [PMID 10753880, 12811560]; PSAT1 [PMID 12633500, 12739169]; PSPH [PMID 9188776, 9573387]; PTDSS1; PTDSS2; PYCR1 [PMID 438652, 6173037, 10749848, 10884298, 11076394, 11076396 and 2 more]; PYCR2 [PMID 438652, 6173037, 10749848, 10884298, 11076394, 11076396 and 2 more]; PYCR3 [PMID 438652, 6173037, 10749848, 10884298, 11076394, 11076396 and 2 more]; RRM1 [PMID 1324004, 2206910, 11076394, 11076396, 12719981, 12811560 and 6 more]; RRM2 [PMID 1324004, 2206910, 11076394, 11076396, 12719981, 12811560 and 6 more]; RRM2B [PMID 1324004, 2206910, 11076394, 11076396, 12719981, 12811560 and 6 more]; SHMT1 [PMID 8505317, 8611185, 9038835]; SLC10A2 [PMID 6469982, 7592981, 8132774, 9109432, 11076394, 11076396 and 3 more]; SLC11A2 [PMID 11076394, 11076396, 14579113]; SLC12A1 [PMID 7629105, 8640224, 10617769, 12657561, 12739168, 12811560]; SLC12A3 [PMID 8528245, 8670281, 8812482, 12739168, 12811560]; SLC12A4 [PMID 8663127, 10187864, 10347194, 10600773, 12657561, 12739168 and 2 more]; SLC12A5 [PMID 8663127, 10187864, 10347194, 10600773, 12657561, 12739168 and 2 more]; SLC12A6 [PMID 8663127, 10187864, 10347194, 10600773, 12657561, 12739168 and 2 more]; SLC12A7 [PMID 8663127, 10187864, 10347194, 10600773, 12657561, 12739168 and 2 more]; SLC13A1 [PMID 10811962, 11161786, 12811560]; SLC13A2 [PMID 8946005, 8967342, 12177002, 12445824, 12811560]; SLC13A3 [PMID 10099705, 10794676, 11076394, 11076396, 12739169, 12811560 and 1 more].
SLC7A9 catalyses a step that follows the step catalysed by SLC13A4 [PMID 10535998, 12811560, 15607730]; SLC13A5 [PMID 8946005, 8967342, 12177002, 12445824, 12811560]; SLC16A3 [PMID 7835905, 8476015, 9425115, 9508842, 9649795, 9786900 and 6 more]; SLC16A7 [PMID 7835905, 8476015, 9425115, 9508842, 9649795, 9786900 and 7 more]; SLC16A8 [PMID 7835905, 8476015, 9425115, 9508842, 9649795, 9786900 and 6 more]; SLC1A4 [PMID 10958334, 11546643, 14502423, 14530974, 18195088, 19184091]; SLC1A5 [PMID 10958334, 11546643, 14530974, 18195088, 19184091]; SLC23A1 [PMID 10471399, 10556483, 10556521, 10631088, 12811560, 15705056]; SLC24A2 [PMID 9478004, 10484410, 10662833, 11294880, 12379639, 12811560 and 1 more]; SLC24A3 [PMID 9478004, 10484410, 10662833, 11294880, 12379639, 12811560 and 1 more]; SLC25A11 [PMID 12739169, 14598172]; SLC25A21 [PMID 11083877, 12739169]; SLC26A1 [PMID 11076394, 11076396, 12759755, 14579113]; SLC26A11 [PMID 11076394, 11076396, 12759755, 14579113]; SLC26A2 [PMID 11076394, 11076396, 12759755, 14579113]; SLC26A3 [PMID 11076394, 11076396, 12759755, 14579113]; SLC26A4 [PMID 12739169, 12759755, 12811560]; SLC26A7 [PMID 11076394, 11076396, 12759755, 14579113]; SLC26A9 [PMID 11076394, 11076396, 12759755, 14579113]; SLC27A2 [PMID 10479480, 12811560, 12856180, 15522816]; SLC27A3 [PMID 9878842, 12811560, 12856180, 15522816]; SLC27A4 [PMID 9878842, 12811560, 12856180, 15522816]; SLC27A5 [PMID 10479480, 12811560, 12856180, 15522816]; SLC36A1 [PMID 10958334, 11390972, 11546643, 11959859, 18195088, 19184091]; SLC38A1 [PMID 1348489, 1376926, 7534987, 8954799, 10391915, 10747860 and 13 more].
SLC7A9 catalyses a step that follows the step catalysed by SLC38A2 [PMID 1348489, 7534987, 8954799, 10747860, 10891391, 10930503 and 11 more]; SLC38A3 [PMID 10823827, 10958334, 11546643, 12811560, 12845534, 18195088 and 1 more]; SLC38A4 [PMID 1348489, 1376926, 7534987, 8954799, 10391915, 10747860 and 13 more]; SLC38A5 [PMID 10823827, 10958334, 11546643, 12811560, 12845534, 18195088 and 1 more]; SLC3A2 [PMID 200, 1348489, 1376926, 7534987, 8054986, 8954799 and 23 more]; SLC43A1 [PMID 10958334, 11546643, 12930836, 14624363, 15659399, 18195088 and 1 more]; SLC43A2 [PMID 10958334, 11546643, 12930836, 14624363, 15659399, 18195088 and 1 more]; SLC4A1 [PMID 11076394, 11076396, 11302728, 12027221, 12811560, 14579113 and 1 more]; SLC4A10 [PMID 11076394, 11076396, 12811560, 14579113, 14722772]; SLC4A2 [PMID 11076394, 11076396, 11302728, 12027221, 12811560, 14579113 and 1 more]; SLC4A7 [PMID 10993873, 11076394, 11076396, 11875267, 12811560, 14579113 and 1 more]; SLC4A8 [PMID 11076394, 11076396, 12811560, 14579113, 14722772]; SLC4A9 [PMID 11076394, 11076396, 11302728, 12027221, 12811560, 14579113 and 1 more]; SLC5A10 [PMID 1372904, 1415574, 7537337, 7789985, 8282810, 11133510 and 4 more]; SLC5A11 [PMID 1372904, 7537337, 7789985, 12039040, 12133831, 12748858 and 2 more]; SLC5A12 [PMID 1372904, 1415574, 7537337, 7789985, 8282810, 11133510 and 4 more]; SLC5A2 [PMID 1372904, 1415574, 7537337, 7789985, 8282810, 11133510 and 4 more]; SLC5A3 [PMID 1372904, 1415574, 7537337, 7789985, 8282810, 11133510 and 6 more]; SLC5A5 [PMID 8559252, 8806637, 9341168, 10893432, 11034615, 12679487 and 3 more]; SLC5A7 [PMID 11027560, 11068039, 12675135, 12811560]; SLC5A9 [PMID 1372904, 1415574, 7537337, 7789985, 8282810, 11133510 and 5 more]; SLC6A1 [PMID 12719981, 12811560]; SLC6A11 [PMID 12719981, 12811560]; SLC6A12 [PMID 12719981, 12811560]; SLC6A13 [PMID 12719981, 12811560].
SLC7A9 catalyses a step that follows the step catalysed by SLC6A14 [PMID 1348489, 1376926, 7534987, 8954799, 10391915, 10747860 and 14 more]; SLC6A2 [PMID 12719981, 12811560]; SLC6A20 [PMID 12811560, 15632147, 18195088, 18400692, 19184091, 19657969]; SLC6A3 [PMID 12719981, 12811560]; SLC6A4 [PMID 12719981, 12811560]; SLC6A5 [PMID 12719981, 12811560]; SLC6A6 [PMID 1324004, 2206910, 12719981, 12811560, 15166008, 16956961 and 2 more]; SLC6A7 [PMID 12719981, 12811560]; SLC6A8 [PMID 12719981, 12811560]; SLC7A1 [PMID 1348489, 1376926, 7534987, 8954799, 10391915, 10747860 and 13 more]; SLC7A10 [PMID 10734121, 10863037, 10958334, 11546643, 14770310, 18195088 and 1 more]; SLC7A2 [PMID 1348489, 1376926, 7534987, 8954799, 10391915, 10747860 and 13 more]; SLC7A3 [PMID 1348489, 1376926, 7534987, 8954799, 10391915, 10747860 and 13 more]; SLC7A5 [PMID 10958334, 11546643, 14770309, 14770310, 18195088, 19184091]; SLC7A6 [PMID 8054986, 9878049, 10903140, 10958334, 11157794, 11318953 and 8 more]; SLC7A7 [PMID 8054986, 9878049, 10903140, 10958334, 11157794, 11318953 and 6 more]; SLC7A8 [PMID 200, 10574970, 10958334, 11546643, 14770309, 14770310 and 2 more]; SLC8A2 [PMID 2484986, 12406570, 12811560]; SLC9A1 [PMID 2536298, 2581505, 7631746, 8199403, 8595899, 10444453 and 2 more]; SLC9A2 [PMID 2536298, 2581505, 7631746, 8199403, 8595899, 10444453 and 2 more]; SLC9A3 [PMID 2536298, 2581505, 7631746, 8199403, 8595899, 10444453 and 2 more]; SLCO1A2 [PMID 8787677, 9007731, 9334206, 11076394, 11076396, 12507753 and 1 more]; SLCO1B1 [PMID 9007731, 9334206, 10358072, 11076394, 11076396, 12507753 and 1 more]; SLCO1C1 [PMID 9007731, 9334206, 11076394, 11076396, 12507753, 14579113]; SLCO2A1 [PMID 8787677, 9334206, 11076394, 11076396, 12507753, 14579113].
SLC7A9 catalyses a step that follows the step catalysed by SLCO2B1 [PMID 9007731, 9334206, 11076394, 11076396, 12507753, 14579113]; SLCO3A1 [PMID 8787677, 9007731, 9334206, 11076394, 11076396, 12507753 and 1 more]; SLCO4A1 [PMID 8787677, 9007731, 9334206, 11076394, 11076396, 12507753 and 1 more]; TMEM54 [PMID 12739169]; TUBA8 [PMID 10727395, 12739169]; UEVLD [PMID 10108, 21765, 2440048, 11377399, 12739169, 15240094].
SLC7A9 catalyses a step that precedes the step catalysed by AACS [PMID 10843999, 12623130, 12739169]; ABCA1 [PMID 200, 10574970, 10958334, 11546643, 14770309, 14770310 and 2 more]; ABCB11 [PMID 9738950, 9806540, 9813153, 11076394, 11076396, 14579113]; ACACA [PMID 11076394, 11076396, 14579113]; ACACB [PMID 11076394, 11076396, 14579113]; ACOT6 [PMID 10817395, 10944470, 11013297, 11076394, 11076396, 11454857 and 3 more]; ACP2 [PMID 3741411, 6884990, 10884298, 11076394, 11076396, 12239217 and 3 more]; ACP3 [PMID 3741411, 6884990, 10884298, 11076394, 11076396, 12239217 and 3 more]; ACP5 [PMID 3741411, 6884990, 10884298, 11076394, 11076396, 12239217 and 3 more]; ACP6 [PMID 3741411, 6884990, 10884298, 11076394, 11076396, 12239217 and 3 more]; ACSS1 [PMID 4140137, 4190298, 12739169]; ACSS2 [PMID 4140137, 4190298, 10843999, 12623130, 12739169]; ACSS3 [PMID 4140137, 4190298, 12739169]; ACY1 [PMID 9518469, 12739169]; ACY3 [PMID 8252036, 10837925, 12739169]; ADH1A [PMID 4436331, 8460164, 11076394, 11076396, 14579113]; ADH1B [PMID 4436331, 8460164, 11076394, 11076396, 14579113]; ADH1C [PMID 4436331, 8460164, 11076394, 11076396, 14579113]; ADH4 [PMID 4436331, 8460164, 11076394, 11076396, 14579113]; ADH5 [PMID 4436331, 8460164, 11076394, 11076396, 14579113]; ADH6 [PMID 4436331, 8460164, 11076394, 11076396, 14579113]; ADH7 [PMID 4436331, 8460164, 11076394, 11076396, 14579113]; ALDH1L1 [PMID 12739169]; ALPG [PMID 3741411, 6884990, 10884298, 11076394, 11076396, 12239217 and 3 more]; ALPI [PMID 3741411, 6884990, 10884298, 11076394, 11076396, 12239217 and 3 more].
SLC7A9 catalyses a step that precedes the step catalysed by ALPL [PMID 3741411, 6884990, 10884298, 11076394, 11076396, 12239217 and 3 more]; ALPP [PMID 3741411, 6884990, 10884298, 11076394, 11076396, 12239217 and 3 more]; AMY1A [PMID 385176, 890964, 8528071]; AMY1B [PMID 385176, 890964, 8528071]; AMY1C [PMID 385176, 890964, 8528071]; AMY2A [PMID 385176, 890964, 8528071]; AMY2B [PMID 385176, 890964, 8528071]; APRT [PMID 6014, 20958, 4383524, 4391087, 7107625, 7107626 and 4 more]; AQP9 [PMID 9733774, 12096044, 12739169, 16126913]; ATG9B [PMID 10958334, 11546643, 18042542, 18195088, 19184091]; ATP1A1 [PMID 8833915, 9159180, 10456317, 12811560]; ATP1A2 [PMID 8833915, 9159180, 10456317, 12811560]; ATP1A3 [PMID 8833915, 9159180, 10456317, 12811560]; ATP1A4 [PMID 8833915, 9159180, 10456317, 12811560]; ATP1B1 [PMID 8833915, 9159180, 10456317, 12811560]; ATP1B2 [PMID 8833915, 9159180, 10456317, 12811560]; ATP1B3 [PMID 8833915, 9159180, 10456317, 12811560]; ATP1B4 [PMID 8833915, 9159180, 10456317, 12811560]; BAAT [PMID 10817395, 10944470, 11013297, 11076394, 11076396, 11454857 and 4 more]; BBOX1 [PMID 9753662, 12739169]; BCAT1 [PMID 6933702, 9165094, 12739169]; CA1 [PMID 7574487, 11076394, 11076396, 11101628, 11172051, 11676494 and 2 more]; CA12 [PMID 7574487, 11076394, 11076396, 11101628, 11172051, 11676494 and 2 more]; CA13 [PMID 7574487, 11076394, 11076396, 11101628, 11172051, 11676494 and 2 more]; CA2 [PMID 7574487, 11076394, 11076396, 11101628, 11172051, 11676494 and 2 more].
SLC7A9 catalyses a step that precedes the step catalysed by CA3 [PMID 7574487, 11076394, 11076396, 11101628, 11172051, 11676494 and 2 more]; CA4 [PMID 7574487, 11076394, 11076396, 11101628, 11172051, 11676494 and 2 more]; CA7 [PMID 7574487, 11076394, 11076396, 11101628, 11172051, 11676494 and 2 more]; CA9 [PMID 7574487, 11076394, 11076396, 11101628, 11172051, 11676494 and 2 more]; CAD [PMID 6469715, 10347152, 11076394, 11076396, 12739169, 14579113]; CLTRN [PMID 12811560, 15632147, 18195088, 18400692, 19184091, 19657969]; CPA1 [PMID 1309362, 1800960, 10958334, 11546643, 18195088, 19184091]; CPA2 [PMID 1309362, 1800960, 10958334, 11546643, 18195088, 19184091]; CPA6 [PMID 1309362, 1800960, 10958334, 11546643, 18195088, 19184091]; CYB5D1 [PMID 12739169, 18831974]; ENPP1 [PMID 3741411, 6884990, 10884298, 11076394, 11076396, 12239217 and 3 more]; ENTPD1 [PMID 31912, 237878, 4380255, 8981046, 9621574, 10781871 and 4 more]; ENTPD2 [PMID 31912, 237878, 4380255, 8981046, 9621574, 10781871 and 4 more]; ENTPD3 [PMID 31912, 237878, 4380255, 8981046, 9621574, 10781871 and 4 more]; ENTPD8 [PMID 31912, 237878, 4380255, 8981046, 9621574, 10781871 and 4 more]; ESD [PMID 4436331, 8460164, 11076394, 11076396, 12739169, 14579113]; FASN [PMID 3109378, 4424886, 4441366, 5099217, 8329439, 10585886 and 4 more]; GATM [PMID 8547310, 10958334, 11546643, 18195088, 19184091]; GGT1 [PMID 11076394, 11076396, 14579113, 15469854]; GLO1 [PMID 7684374, 8449929, 11076394, 11076396, 14579113]; GOT1 [PMID 2225456, 3346220, 6930651, 7113743, 12739169, 13948827 and 1 more]; GPT [PMID 9866202, 11863375, 12739169, 16489927]; GPT2 [PMID 9866202, 11863375, 12739169, 16489927]; GPX2 [PMID 11076394, 11076396, 14579113, 15802613, 17015272, 17015273]; GPX3 [PMID 3619451, 11076394, 11076396, 14579113].
SLC7A9 catalyses a step that precedes the step catalysed by GPX4 [PMID 11076394, 11076396, 14579113, 15802613, 17015272, 17015273]; GPX6 [PMID 3619451, 11076394, 11076396, 14579113]; GSTM1 [PMID 1503811, 9677409, 9806904, 12739169]; HADH [PMID 10727395, 12739169]; HPRT1 [PMID 6014, 20958, 4383524, 4391087, 7107625, 7107626 and 4 more]; HSD17B10 [PMID 10727395, 12739169]; HSD17B4 [PMID 10727395, 12739169]; KYAT1 [PMID 8908429, 10559215, 10756023, 12739169, 13357462, 14978168 and 2 more]; LDHA [PMID 10108, 21765, 2440048, 11377399, 12739169, 15240094]; LDHAL6A [PMID 10108, 21765, 2440048, 11377399, 12739169, 15240094]; LDHAL6B [PMID 10108, 21765, 2440048, 11377399, 12739169, 15240094]; LDHB [PMID 10108, 21765, 2440048, 11377399, 12739169, 15240094]; LDHD [PMID 11955284, 12127981, 12739169]; LEFTY1 [PMID 438652, 6173037, 10749848, 10884298, 11076394, 11076396 and 2 more]; LPO [PMID 10753880, 12811560]; LYZL1 [PMID 385176, 890964, 8528071]; MECR [PMID 9639574, 11076394, 11076396, 14579113, 15845418, 16600197]; MTHFD1 [PMID 12739169]; NME1 [PMID 1296212, 1968061, 3003500, 3511062, 4762917, 4797019 and 9 more]; NME1-NME2 [PMID 1296212, 1968061, 3003500, 3511062, 4762917, 4797019 and 9 more]; NME2 [PMID 1296212, 1968061, 3003500, 3511062, 4762917, 4797019 and 9 more]; NME3 [PMID 1296212, 1968061, 3003500, 3511062, 4762917, 4797019 and 9 more]; NME4 [PMID 1296212, 1968061, 3003500, 3511062, 4762917, 4797019 and 9 more]; NME5 [PMID 1296212, 1968061, 3003500, 3511062, 4762917, 4797019 and 9 more]; NME6 [PMID 1296212, 1968061, 3003500, 3511062, 4762917, 4797019 and 9 more].
SLC7A9 catalyses a step that precedes the step catalysed by NME7 [PMID 1296212, 1968061, 3003500, 3511062, 4762917, 4797019 and 9 more]; NOS3 [PMID 10958334, 11546643, 18042542, 18195088, 19184091]; NUDT12 [PMID 3741411, 6884990, 10884298, 11076394, 11076396, 12239217 and 3 more]; ODC1 [PMID 2317811, 10958334, 11546643, 18195088, 19184091]; PECR [PMID 9639574, 11076394, 11076396, 14579113, 15845418, 16600197]; PKLR [PMID 1296212, 1968061, 3003500, 3511062, 4762917, 4797019 and 9 more]; PKM [PMID 1296212, 1968061, 3003500, 3511062, 4762917, 4797019 and 9 more]; PLOD1 [PMID 12739169]; PLOD3 [PMID 12739169]; PRDX6 [PMID 10753880, 12811560]; PYCR1 [PMID 438652, 6173037, 10749848, 10884298, 11076394, 11076396 and 2 more]; PYCR2 [PMID 438652, 6173037, 10749848, 10884298, 11076394, 11076396 and 2 more]; PYCR3 [PMID 438652, 6173037, 10749848, 10884298, 11076394, 11076396 and 2 more]; RRM1 [PMID 1324004, 2206910, 11076394, 11076396, 12719981, 12811560 and 6 more]; RRM2 [PMID 1324004, 2206910, 11076394, 11076396, 12719981, 12811560 and 6 more]; RRM2B [PMID 1324004, 2206910, 11076394, 11076396, 12719981, 12811560 and 6 more]; SI; SLC10A2 [PMID 6469982, 7592981, 8132774, 9109432, 11076394, 11076396 and 3 more]; SLC11A2 [PMID 11076394, 11076396, 14579113]; SLC12A1 [PMID 7629105, 8640224, 10617769, 12657561, 12739168, 12811560]; SLC12A3 [PMID 8528245, 8670281, 8812482, 12739168, 12811560]; SLC12A4 [PMID 8663127, 10187864, 10347194, 10600773, 12657561, 12739168 and 2 more]; SLC12A5 [PMID 8663127, 10187864, 10347194, 10600773, 12657561, 12739168 and 2 more]; SLC12A6 [PMID 8663127, 10187864, 10347194, 10600773, 12657561, 12739168 and 2 more]; SLC12A7 [PMID 8663127, 10187864, 10347194, 10600773, 12657561, 12739168 and 2 more].
SLC7A9 catalyses a step that precedes the step catalysed by SLC13A1 [PMID 10811962, 11161786, 12811560]; SLC13A2 [PMID 8946005, 8967342, 12177002, 12445824, 12811560]; SLC13A3 [PMID 10099705, 10794676, 11076394, 11076396, 12739169, 12811560 and 1 more]; SLC13A4 [PMID 10535998, 12811560, 15607730]; SLC13A5 [PMID 8946005, 8967342, 12177002, 12445824, 12811560]; SLC16A3 [PMID 7835905, 8476015, 9425115, 9508842, 9649795, 9786900 and 6 more]; SLC16A7 [PMID 7835905, 8476015, 9425115, 9508842, 9649795, 9786900 and 7 more]; SLC16A8 [PMID 7835905, 8476015, 9425115, 9508842, 9649795, 9786900 and 6 more]; SLC1A4 [PMID 10958334, 11546643, 14502423, 14530974, 18195088, 19184091]; SLC1A5 [PMID 10958334, 11546643, 14530974, 18195088, 19184091]; SLC23A1 [PMID 10471399, 10556483, 10556521, 10631088, 12811560, 15705056]; SLC24A2 [PMID 9478004, 10484410, 10662833, 11294880, 12379639, 12811560 and 1 more]; SLC24A3 [PMID 9478004, 10484410, 10662833, 11294880, 12379639, 12811560 and 1 more]; SLC25A11 [PMID 10958334, 11546643, 12739169, 14598172, 18195088, 19184091]; SLC25A15 [PMID 10958334, 11546643, 14598172, 18195088, 19184091]; SLC25A2 [PMID 10958334, 11546643, 14598172, 18195088, 19184091]; SLC25A21 [PMID 11083877, 12739169]; SLC26A1 [PMID 11076394, 11076396, 12759755, 14579113]; SLC26A11 [PMID 11076394, 11076396, 12759755, 14579113]; SLC26A2 [PMID 11076394, 11076396, 12759755, 14579113]; SLC26A3 [PMID 11076394, 11076396, 12759755, 14579113]; SLC26A4 [PMID 12739169, 12759755, 12811560]; SLC26A7 [PMID 11076394, 11076396, 12759755, 14579113]; SLC26A9 [PMID 11076394, 11076396, 12759755, 14579113]; SLC27A2 [PMID 10479480, 12811560, 12856180, 15522816].
SLC7A9 catalyses a step that precedes the step catalysed by SLC27A3 [PMID 9878842, 12811560, 12856180, 15522816]; SLC27A4 [PMID 9878842, 12811560, 12856180, 15522816]; SLC27A5 [PMID 10479480, 12811560, 12856180, 15522816]; SLC2A1 [PMID 1701966, 2182619, 2656669, 3103217, 3170580, 3399500 and 23 more]; SLC2A10 [PMID 1701966, 2182619, 2656669, 3103217, 3170580, 3399500 and 23 more]; SLC2A11 [PMID 1701966, 2182619, 2656669, 3103217, 3170580, 3399500 and 23 more]; SLC2A12 [PMID 1701966, 2182619, 2656669, 3103217, 3170580, 3399500 and 23 more]; SLC2A14 [PMID 1701966, 2182619, 2656669, 3103217, 3170580, 3399500 and 23 more]; SLC2A2 [PMID 1701966, 2182619, 2656669, 3103217, 3170580, 3399500 and 23 more]; SLC2A3 [PMID 1701966, 2182619, 2656669, 3103217, 3170580, 3399500 and 23 more]; SLC2A4 [PMID 1701966, 2182619, 2656669, 3103217, 3170580, 3399500 and 23 more]; SLC2A6 [PMID 1701966, 2182619, 2656669, 3103217, 3170580, 3399500 and 23 more]; SLC2A7 [PMID 1701966, 2182619, 2656669, 3103217, 3170580, 3399500 and 23 more]; SLC2A8 [PMID 1701966, 2182619, 2656669, 3103217, 3170580, 3399500 and 23 more]; SLC2A9 [PMID 1701966, 2182619, 2656669, 3103217, 3170580, 3399500 and 23 more]; SLC36A1 [PMID 10958334, 11390972, 11546643, 11959859, 18195088, 19184091]; SLC38A1 [PMID 1348489, 1376926, 7534987, 8954799, 10391915, 10747860 and 13 more]; SLC38A2 [PMID 1348489, 7534987, 8954799, 10747860, 10891391, 10930503 and 11 more]; SLC38A3 [PMID 10823827, 10958334, 11546643, 12811560, 12845534, 18195088 and 1 more]; SLC38A4 [PMID 1348489, 1376926, 7534987, 8954799, 10391915, 10747860 and 13 more]; SLC38A5 [PMID 10823827, 10958334, 11546643, 12811560, 12845534, 18195088 and 1 more]; SLC3A1 [PMID 14770310]; SLC3A2 [PMID 200, 1348489, 1376926, 7534987, 8954799, 9878049 and 23 more]; SLC43A1 [PMID 10958334, 11546643, 12930836, 14624363, 15659399, 18195088 and 1 more]; SLC43A2 [PMID 10958334, 11546643, 12930836, 14624363, 15659399, 18195088 and 1 more].
SLC7A9 catalyses a step that precedes the step catalysed by SLC4A1 [PMID 11076394, 11076396, 11302728, 12027221, 12811560, 14579113 and 1 more]; SLC4A10 [PMID 11076394, 11076396, 12811560, 14579113, 14722772]; SLC4A2 [PMID 11076394, 11076396, 11302728, 12027221, 12811560, 14579113 and 1 more]; SLC4A7 [PMID 10993873, 11076394, 11076396, 11875267, 12811560, 14579113 and 1 more]; SLC4A8 [PMID 11076394, 11076396, 12811560, 14579113, 14722772]; SLC4A9 [PMID 11076394, 11076396, 11302728, 12027221, 12811560, 14579113 and 1 more]; SLC5A1 [PMID 1372904, 2490366, 7537337, 7789985, 8063771, 8559252 and 11 more]; SLC5A10 [PMID 1372904, 1415574, 7537337, 7789985, 8282810, 11133510 and 4 more]; SLC5A11 [PMID 1372904, 7537337, 7789985, 12039040, 12133831, 12748858 and 2 more]; SLC5A12 [PMID 1372904, 1415574, 7537337, 7789985, 8282810, 11133510 and 4 more]; SLC5A2 [PMID 1372904, 1415574, 7537337, 7789985, 8282810, 11133510 and 4 more]; SLC5A3 [PMID 1372904, 1415574, 2490366, 7537337, 7789985, 8063771 and 15 more]; SLC5A5 [PMID 1372904, 2490366, 7537337, 7789985, 8063771, 8559252 and 9 more]; SLC5A7 [PMID 11027560, 11068039, 12675135, 12811560]; SLC5A9 [PMID 1372904, 1415574, 7537337, 7789985, 8282810, 11133510 and 5 more]; SLC6A1 [PMID 12719981, 12811560]; SLC6A11 [PMID 12719981, 12811560]; SLC6A12 [PMID 12719981, 12811560]; SLC6A13 [PMID 12719981, 12811560]; SLC6A14 [PMID 1348489, 1376926, 7534987, 8954799, 10391915, 10747860 and 14 more]; SLC6A2 [PMID 12719981, 12811560]; SLC6A20 [PMID 12811560, 15632147, 18195088, 18400692, 19184091, 19657969]; SLC6A3 [PMID 12719981, 12811560]; SLC6A4 [PMID 12719981, 12811560]; SLC6A5 [PMID 12719981, 12811560].
SLC7A9 catalyses a step that precedes the step catalysed by SLC6A6 [PMID 1324004, 2206910, 8010975, 12719981, 12811560, 15166008 and 3 more]; SLC6A7 [PMID 12719981, 12811560]; SLC6A8 [PMID 12719981, 12811560]; SLC7A1 [PMID 1348489, 1376926, 7534987, 8954799, 10391915, 10747860 and 13 more]; SLC7A10 [PMID 10734121, 10863037, 10958334, 11546643, 14770310, 18195088 and 1 more]; SLC7A2 [PMID 1348489, 1376926, 7534987, 8954799, 10391915, 10747860 and 13 more]; SLC7A3 [PMID 1348489, 1376926, 7534987, 8954799, 10391915, 10747860 and 13 more]; SLC7A5 [PMID 10958334, 11546643, 14770309, 14770310, 18195088, 19184091]; SLC7A6 [PMID 9878049, 10903140, 10958334, 11318953, 11546643, 12739169 and 4 more]; SLC7A7 [PMID 9878049, 10080182, 10080183, 10631139, 10903140, 10958334 and 6 more]; SLC7A8 [PMID 200, 10574970, 10958334, 11546643, 14770309, 14770310 and 2 more]; SLC8A2 [PMID 2484986, 12406570, 12811560]; SLC9A1 [PMID 2536298, 2581505, 7631746, 7759094, 8199403, 8595899 and 4 more]; SLC9A2 [PMID 2536298, 2581505, 7631746, 7759094, 8199403, 8595899 and 4 more]; SLC9A3 [PMID 2536298, 2581505, 7631746, 7759094, 8199403, 8595899 and 4 more]; SLC9A4 [PMID 2536298, 2581505, 7631746, 7759094, 8199403, 8595899 and 4 more]; SLC9A7 [PMID 11279194, 12811560, 15522866]; SLC9A8 [PMID 11279194, 12811560, 15522866]; SLCO1A2 [PMID 8787677, 9007731, 9334206, 11076394, 11076396, 12507753 and 1 more]; SLCO1B1 [PMID 9007731, 9334206, 10358072, 11076394, 11076396, 12507753 and 1 more]; SLCO1C1 [PMID 9007731, 9334206, 11076394, 11076396, 12507753, 14579113]; SLCO2A1 [PMID 8787677, 9334206, 11076394, 11076396, 12507753, 14579113]; SLCO2B1 [PMID 9007731, 9334206, 11076394, 11076396, 12507753, 14579113]; SLCO3A1 [PMID 8787677, 9007731, 9334206, 11076394, 11076396, 12507753 and 1 more]; SLCO4A1 [PMID 8787677, 9007731, 9334206, 11076394, 11076396, 12507753 and 1 more].
SLC7A9 catalyses a step that precedes the step catalysed by TMLHE [PMID 627563, 11431483, 11802770, 12739169]; TPSAB1 [PMID 1800960, 10958334, 11546643, 18195088, 19184091]; TPSB2 [PMID 1800960, 10958334, 11546643, 18195088, 19184091]; TPSD1 [PMID 1800960, 10958334, 11546643, 18195088, 19184091]; TUBA8 [PMID 10727395, 12739169]; UEVLD [PMID 10108, 21765, 2440048, 11377399, 12739169, 15240094].
SLC7A9 controls production of D-glucopyranose.
SLC7A9 controls transport of the chemical (R)-3-hydroxybutyrate [PMID 12739169]; (S)-lactate [PMID 12739169]; 2-hydroxybutyric acid [PMID 12739169]; 2-oxoglutarate(2-) [PMID 12739169]; L-alanine [PMID 10958334, 11546643, 18195088, 19184091]; L-cystine [PMID 10958334, 11318953, 11546643, 18195088, 19184091]; L-leucine [PMID 10958334, 11546643, 18195088, 19184091]; L-serine; Sodium [PMID 12811560]; acetate [PMID 12739169]; acetoacetate [PMID 12739169]; all-trans-retinoate [PMID 12739169]; butyrate [PMID 12739169]; chenodeoxycholate [PMID 11076394, 11076396, 14579113]; chloride [PMID 12811560]; cholate [PMID 11076394, 11076396, 14579113]; formate [PMID 12739169]; glutathionate(1-) [PMID 11076394, 11076396, 14579113]; glycocholate [PMID 11076394, 11076396, 14579113]; glycolithocholate [PMID 11076394, 11076396, 14579113]; glycoursodeoxycholate [PMID 11076394, 11076396, 14579113]; hydrogencarbonate [PMID 11076394, 11076396, 14579113]; lithocholate [PMID 11076394, 11076396, 14579113]; ornithine [PMID 10958334, 11546643, 18195088, 19184091]; propionate [PMID 12739169].
SLC7A9 controls transport of the chemical pyruvate [PMID 12739169]; sulfoglycolithocholate(2-) [PMID 11076394, 11076396, 14579113]; taurochenodeoxycholate [PMID 11076394, 11076396, 14579113]; taurocholate [PMID 11076394, 11076396, 14579113]; taurolithocholate [PMID 11076394, 11076396, 14579113]; taurolithocholic acid sulfate(2-) [PMID 11076394, 11076396, 14579113]; tauroursodeoxycholate [PMID 11076394, 11076396, 14579113].
SLC7A9 is in a complex with SLC3A1 [PMID 14681455, 32494597, 32817565].